Pathway figure: TLR2/1-mediated regulation of the uterine inflammatory environment by endogenous and exogenous ligands
Paper: Innate immune system for a crosstalk of sperm-egg-uterine epithelium towards fertility: Toll-like receptor 2 as a physiological sensor. Ihshan AKTHAR, et al. J Reprod Dev. 2026 Jun 18;72(3). PMC13286676, F1
Possible Homo sapiens genes, matched automatically to the figure's text: TLR2, TG, TLR1

Caption: TLR2/1-mediated regulation of the uterine inflammatory environment by endogenous and exogenous ligands. The Toll-like receptor 2 (TLR2) acts as a central physiological sensor within the bovine uterus, initiating a weak, transient inflammatory response essential for post-insemination homeostasis and clearance. This response is triggered by a variety of molecules that activate the TLR2/1 pathway, including Pam3CSK4 (PAM3), a synthetic TLR2/1 agonist, endogenous factors such as sperm (acting as allogeneic cells), triglycerides (TG) from the egg yolk semen extender (SE), and components within the seminal plasma (SP). Additionally, pathogenic peptidoglycan (PGN-S) from organisms like Staphylococcus acts as a strong TLR2 agonist, inducing inflammation that can disrupt the beneficial sperm-immune interaction. Conversely, the system is regulated by antagonists that block TLR2/1 signaling; these include the synthetic blocker CU-CPT22 and commensal peptidoglycan (PGN-L) derived from Lacticaseibacillus and Lactobacillus, which competitively prevent TLR2 dimerization with TLR1 to suppress detrimental inflammation. This mechanism highlights the crucial balance between beneficial and pathological TLR2/1 activation in the reproductive tract
